# Activin signaling pathway
KEGG network element N01456, Homo sapiens
Type: Reference

Definition:
INHBA -> ((ACVR2A,ACVR2B)+(ACVR1B,ACVR1C)) -> (SMAD2,SMAD3) == SMAD4

Steps:
Step 1: INHBA activates ((ACVR2A,ACVR2B)+(ACVR1B,ACVR1C)) ((ACVR2A, ACVR2B)+(ACVR1B, ACVR1C)).
Step 2: ((ACVR2A,ACVR2B)+(ACVR1B,ACVR1C)) activates (SMAD2,SMAD3).
Step 3: (SMAD2,SMAD3) forms a complex with SMAD4.

Genes:
* INHBA; inhibin subunit beta A (GeneID 3624)
* ACVR2A; activin A receptor type 2A (GeneID 92)
* ACVR2B; activin A receptor type 2B (GeneID 93)
* ACVR1B; activin A receptor type 1B (GeneID 91)
* ACVR1C; activin A receptor type 1C (GeneID 130399)
* SMAD2; SMAD family member 2 (GeneID 4087)
* SMAD3; SMAD family member 3 (GeneID 4088)
* SMAD4; SMAD family member 4 (GeneID 4089)

Network maps:
* TGFB signaling (nt06507)

Pathways:
* TGF-beta signaling pathway (hsa04350)

References:
* Namwanje M and Brown CW. Activins and Inhibins: Roles in Development, Physiology, and Disease. Cold Spring Harb Perspect Biol 8:a021881 (2016) doi:10.1101/cshperspect.a021881
